MNXR149651: R06619

Reaction: Gibberellin A1 = Gibberellin A4
Not balanced or not checked.

The same reaction in each source database:
- KEGG R06619: Gibberellin A4 <=> Gibberellin A1
- ModelSEED rxn04470 (R06619): Gibberellin A4 = Gibberellin 1
